# LacdiNAc
KEGG glycan G00690
Also called: (GalNAc)1 (GlcNAc)1

Properties:
  Mass: 424.4
  Composition: (GalNAc)1 (GlcNAc)1

Classification:
  Glycan epitopes [br08111.html]

Cross-references:
  CCSD
  :
  29419
  32915
  32916
  39475
  42611
  43242
  45010
  45020
  45021
  46710
  GlyTouCan:
  G31736BK
  JCGGDB:
  JCGG-STR016032

References:
  Nyame AK et al. Immunity to schistosomiasis: glycans are potential antigenic targets for immune intervention. Exp Parasitol 104:1-13 (2003) PMID:12932753
